Organism: Bradyrhizobium sp. (strain BTAi1 / ATCC BAA-1182)

Sub-pathway: sulfite from sulfate
Step 1 of 3: Sulfate adenylyltransferase subunit 2, gene cysD (BBta_0328), UniProt A5E8X6, EC 2.7.7.4
  sulfate + ATP + H(+) = adenosine 5'-phosphosulfate + diphosphate [RHEA:18133]
  Function: With CysN forms the ATP sulfurylase (ATPS) that catalyzes the adenylation of sulfate producing adenosine 5'-phosphosulfate (APS) and diphosphate, the first enzymatic step in sulfur assimilation pathway. APS synthesis involves the formation of a high-energy phosphoric-sulfuric acid anhydride bond driven by GTP hydrolysis by CysN coupled to ATP hydrolysis by CysD.
  Evidence for the pathway: by sequence model

Pathway: hydrogen sulfide biosynthesis (sulfur metabolism) in Bradyrhizobium sp. (strain BTAi1 / ATCC BAA-1182).
